# Compound oxycodone (JP19)
KEGG drug D02175
Also called: Pavinal (TN)

Properties
* Component: Oxycodone hydrochloride hydrate, Hydrocotarnine hydrochloride

Efficacy
* Analgesic (narcotic), Antitussive, Opioid receptor agonist

Metabolism
* Enzyme: CYP3A4; CYP2D6

Class
* Neuropsychiatric agent
* DG01564  Opioid receptor agonist
* Analgesic
* DG01984  Opioid analgesics
* Metabolizing enzyme substrate
* DG01644  CYP2D6 substrate
* DG01633  CYP3A/CYP3A4 substrate
* DG02913  CYP3A4 substrate

Classification
* Anatomical Therapeutic Chemical (ATC) classification > N NERVOUS SYSTEM > N02 ANALGESICS > N02A OPIOIDS > N02AA Natural opium alkaloids > N02AA05 Oxycodone
* Drug groups > Neuropsychiatric agent > DG01564  Opioid receptor agonist > DG00813  Oxycodone
* Drug groups > Analgesic > DG01984  Opioid analgesics > DG00813  Oxycodone
* Drug groups > Metabolizing enzyme substrate > DG01644  CYP2D6 substrate > DG00813  Oxycodone
* Drug groups > Metabolizing enzyme substrate > DG01633  CYP3A/CYP3A4 substrate > DG02913  CYP3A4 substrate > DG00813  Oxycodone
* Drugs listed in the Japanese Pharmacopoeia > Chemicals
* Drug metabolizing enzymes and transporters [br08309.html] > Drug metabolizing enzymes

Comment
* Opium alkaloid
* ATC code: N02AA05
* Chemical structure group: DG00813
* Product (DG00813): D05312<US> D00847<US> D05462<JP>

Cross-references
* PubChem: 7849236
* LigandBox: D02175
